Candidate Drosophila melanogaster genes, from OCR of the figure and alias matching: dpp, tkv, Apc, Dad, Med, arm, lgs, pygo

Caption: The canonical Wnt and TGFβ pathways in D. melanogaster. a Wnt pathway. In the absence of a Wnt signal, the destruction complex composed of Axin, APC, and Zw3 phosphorylates Arm (pArm) to tag it for degradation via the ubiquitin–proteasome pathway. In order to activate the pathway, a secreted Wnt ligand binds to unrelated Fz and Arr receptors. Wnt binding leads to the phosphorylation of the Dsh signal transducer. Dsh then inhibits the antagonistic activity of the destruction complex (a double negative mechanism of action), and Arm accumulates in the nucleus. There Arm joins transcription–activation complexes composed of one or more of the transcription factors Pygo, Lgs, and TCF. Arrows indicate positive, and T-bars negative effects on information transfer. b TGFβ pathway: The Dpp ligand binds to Punt a Type II transmembrane receptor serine–threonine kinase, which then recruits the related Tkv Type I receptor and phosphorylates it. Tkv then phosphorylates the R-Smad Mad (pMad). pMad then translocates to the nucleus as a heteromeric complex with the Co-Smad Medea. This multi-Smad complex then regulates the expression of target genes in cooperation with tissue-specific activators and repressors (a linear positive mechanism of action)
Paper: Distinct Molecular Evolutionary Mechanisms Underlie the Functional Diversification of the Wnt and TGFβ Signaling Pathways. Charlotte E. Konikoff, et al. J Mol Evol. 2010 Apr;70(4):303-312. PMC2874024, F1
Pathway figure: Wnt and TGFB pathways
